Organism: Mus musculus
Source: miRTarBase
Content: experimentally tested microRNA to target interactions; genes are those of the organism named

Repressed targets with strong evidence (18):
- Adcy6 (adenylate cyclase 6): Flow, Immunofluorescence, Immunohistochemistry, Immunoprecipitaion, Luciferase reporter assay, qRT-PCR, Western blot (site AAGGAGGUUCUAUGGGACCUA); PMID 24807785
- Adrb1 (adrenergic receptor, beta 1): Flow, Immunofluorescence, Immunohistochemistry, Immunoprecipitaion, Luciferase reporter assay, qRT-PCR, Western blot (site AUACUAGUUGGAAGGACCAGG); PMID 24807785
- Casp9 (caspase 9): Luciferase reporter assay; PMID 17715156
- Ccnd2 (cyclin D2): Luciferase reporter assay, Western blot (site ACAGGGCUGGGAGGACCAC); PMID 20056941
- Cdc42 (cell division cycle 42): Luciferase reporter assay, Microarray, Northern blot, Western blot (site CCUGAUUUAGGGAGGGGAAUAA, GACAGCCUGUGGGGAGGAGGACA); Luciferase reporter assay, Western blot (site CCUGAUUUAGGGAGGGGAAUAA, GACAGCCUGUGGGGAGGAGGACA); PMID 17468766, 20056941
- Col1a1 (collagen, type I, alpha 1): Luciferase reporter assay, Western blotting, qRT-PCR, Immunofluorescence (site UUAGUUUUUACCUUUGACCAACUGAACGUGACCAAAAACCAAAAGU); PMID 36077031
- Col3a1 (collagen, type III, alpha 1): Luciferase reporter assay, Western blotting, qRT-PCR, Immunofluorescence (site AAUCUUAUCAACCAGUGCAAGUGACCAACUAAAUUCCAGUUAU); PMID 36077031
- Igf1r (insulin-like growth factor I receptor): Luciferase reporter assay (site gggcuaaacaaggacugaccaaau, aaagaaauucuccccaggaccaau); PMID 22195016
- Kcnmb1 (potassium large conductance calcium-activated channel, subfamily M, beta member 1): Immunohistochemistry, In situ hybridization, Luciferase reporter assay, Microarray, qRT-PCR, Western blot (site agtgactTTGGA--GGACCAAg, agtgactAACCT--CCTCCTTg); PMID 24068960
- Nelfa (negative elongation factor complex member A, Whsc2): Luciferase reporter assay, Microarray, Northern blot, Western blot (site ACAGCUGGAAAGUCUAGGGUGUGAGGGGGCUUAU, CAUGAGGUUGAGGGGACCAA); Luciferase reporter assay, Microarray, Northern blot, Western blot, Other; PMID 17468766
- Nfatc4 (nuclear factor of activated T cells, cytoplasmic, calcineurin dependent 4): qRT-PCR, Luciferase reporter assay, Western blot (site GGTGCTGGCTCCAGAAGCTTGGGGCCAACTC, GGTGCTGCCTTGGAAGGGACTAAGGG); PMID 20173049
- Prdm16 (PR domain containing 16): Luciferase reporter assay, Microarray, qRT-PCR, Western blot (site GGACCAAA); PMID 23143398
- Prkacb (protein kinase, cAMP dependent, catalytic, beta): Flow, Immunofluorescence, Immunohistochemistry, Immunoprecipitaion, Luciferase reporter assay, qRT-PCR, Western blot (site GUGAGAUAGUAAGUGACCAGA); PMID 24807785
- Rapgef3 (Rap guanine nucleotide exchange factor (GEF) 3): Flow, Immunofluorescence, Immunohistochemistry, Immunoprecipitaion, Luciferase reporter assay, qRT-PCR, Western blot (site GCTCTCCACAGAGCGGACTCA); PMID 24807785
- Rhoa (ras homolog family member A): Luciferase reporter assay, Microarray, Northern blot, Western blot (site GGCAGUGGGUGGGGGUGGGGGGGUCUC, GGCAGUUAUACUUUGGAGGUGGCAUAGCCU); Luciferase reporter assay, Western blot (site GGCAGUGGGUGGGGGUGGGGGGGUCUC, GGCAGUUAUACUUUGGAGGUGGCAUAGCCU); Luciferase reporter assay, Microarray, Northern blot, Western blot, Other; PMID 17468766, 20056941, 19644046
- Runx2 (runt related transcription factor 2): Luciferase reporter assay, qRT-PCR, Western blot (site CCAGUGGCAUGGGGGCCAC, CCAGUGGCAUGGUCGACAC); Luciferase reporter assay, Western blot (site CCAGUGGCAUGGGGGCCAC); PMID 18784367, 20056941
- Srf (serum response factor): Luciferase reporter assay, Western blot (site ggggCtctTgGGTTGaAGGGaACCAc, ttAGCTtacccAAtGGGACCgt); Luciferase reporter assay, Western blot, Microarray, Northern blot, Other; PMID 20056941, 16380711
- Ucp2 (uncoupling protein 2 (mitochondrial, proton carrier)): Luciferase reporter assay, qRT-PCR, Western blot (site GGCAGGUCUGACCAUUGAAGGGGGCUCAGG, UCAGCCAGGAGAGGGAGGCAGGACCAC); Luciferase reporter assay, qRT-PCR, Western blot, Other; PMID 19073597, 28104982

Tested and not found to be a functional target (2):
- Pola1 (polymerase (DNA directed), alpha 1): Immunofluorescence, Luciferase reporter assay, Microarray, Western blot; PMID 16923828
- Spry1 (sprouty RTK signaling antagonist 1): Luciferase reporter assay; PMID 19043405

Weak evidence from HITS-CLIP, PMID 21258322 (2):
- Acer1 (alkaline ceramidase 1)
- Tnrc6b (trinucleotide repeat containing 6b)

Weak evidence from HITS-CLIP, PMID 23142080 (2):
Zfp26, Gdf3

microRNA: mmu-miR-133a-3p
